UMP biosynthesis via salvage pathway in Xanthomonas euvesicatoria pv. vesicatoria (strain 85-10) (Xanthomonas campestris pv. vesicatoria)

Class: Pyrimidine metabolism

Sub-pathway: UMP from uracil
Step 1 of 1: Uracil phosphoribosyltransferase, gene upp (XCV2703), UniProt Q3BS29, EC 2.4.2.9
  UMP + diphosphate = 5-phospho-alpha-D-ribose 1-diphosphate + uracil [RHEA:13017]
  Cofactors: Mg(2+)
  Regulation: Allosterically activated by GTP.
  Evidence for the pathway: by sequence model
